A lipid-related gene of Mus musculus (LIPID MAPS Proteome Database).

EC Number: 2.4.1.-
Function: May catalyze alpha-1,3 glycosidic linkages involved in the expression of Lewis X/SSEA-1 and VIM-2 antigens.
Pathway: Protein modification; protein glycosylation.
Similarity: Belongs to the glycosyltransferase 10 family. {ECO:0000305}.
Subcellular Location: Golgi apparatus, Golgi stack membrane; Single-pass type II membrane protein. Note=Membrane-bound form in trans cisternae of Golgi.
Tissue Specificity: Highest expression in stomach and colon. It is also expressed in the lung, testis, uterus, small intestine and to a lesser extent in spleen, and ovary. Present in trace amounts in brain, thymus, heart, smooth muscle, kidney and bone marrow. Not found in liver, salivary gland and pancreas.
KEGG pathways: Glycosphingolipid biosynthesis - lacto and neolacto series; Metabolic pathways; Other types of O-glycan biosynthesis
GO function: fucosyltransferase activity (IEA)
GO process: protein glycosylation (IEA)
GO component: cell periphery (IDA); cell surface (IDA); Golgi apparatus (IEA); integral component of membrane (IEA)
Domains: Glycosyl transferase, family 10

This is Fut4, fucosyltransferase 4 (Mus musculus).